Participants:
- (13Z)-docosenoyl-CoA [erucoyl-CoA(4−)]: CHEBI:74068; formula C43H72N7O17P3S, charge -4; SMILES CCCCCCCC/C=C\CCCCCCCCCCCC(=O)SCCNC(=O)CCNC(=O)[C@H](O)C(C)(C)COP(=O)([O-])OP(=O)([O-])OC[C@H]1O[C@@H](n2cnc3c(N)ncnc32)[C@H](O)[C@@H]1OP(=O)([O-])[O-]
- H2O [water]: CHEBI:15377; formula H2O, charge 0; SMILES O
- (13Z)-docosenoate [erucate]: CHEBI:32393; formula C22H41O2, charge -1; SMILES CCCCCCCC/C=C\CCCCCCCCCCCC(=O)[O-]
- CoA [coenzyme A(4−)]: CHEBI:57287; formula C21H32N7O16P3S, charge -4; SMILES CC(C)(COP(=O)([O-])OP(=O)([O-])OC[C@H]1O[C@@H](n2cnc3c(N)ncnc32)[C@H](O)[C@@H]1OP(=O)([O-])[O-])[C@@H](O)C(=O)NCCC(=O)NCCS
- H(+) [hydron]: CHEBI:15378; formula H, charge 1; SMILES [H+]
Reaction SMILES (left to right): CCCCCCCC/C=C\CCCCCCCCCCCC(=O)SCCNC(=O)CCNC(=O)[C@H](O)C(C)(C)COP(=O)([O-])OP(=O)([O-])OC[C@H]1O[C@@H](N2C=NC3=C2N=CN=C3N)[C@H](O)[C@@H]1OP(=O)([O-])[O-].[H]O[H]>>CCCCCCCC/C=C\CCCCCCCCCCCC(=O)[O-].CC(C)(COP(=O)([O-])OP(=O)([O-])OC[C@H]1O[C@@H](N2C=NC3=C2N=CN=C3N)[C@H](O)[C@@H]1OP(=O)([O-])[O-])[C@@H](O)C(=O)NCCC(=O)NCCS.[H+]
Status: preliminary, chemically balanced.

Literature: PMID:26474213, PMID:35951481

These participants make up RHEA:83411: (13Z)-docosenoyl-CoA + H2O = (13Z)-docosenoate + CoA + H(+)
Comment: Inferred from experimental evidence in parent RHEA:67072.
Specific form of: a very long-chain fatty acyl-CoA + H2O = a very long-chain fatty acid + CoA + H(+) (RHEA:67072)
